Enzyme: squalene---hopene cyclase
EC 5.4.99.17
Class: Isomerases > Intramolecular transferases > Transferring other groups
Systematic name: squalene mutase (cyclizing, hop-22(29)-ene-forming)

[Reaction]
squalene = hop-22(29)-ene

[Reactions in KEGG]
Squalene <=> Diploptene (R07322)

[Substrates]
squalene

[Products]
hop-22(29)-ene

[Pathways]
Sesquiterpenoid and triterpenoid biosynthesis (map00909)

[Comment]
The enzyme also produces the cyclization product hopan-22-ol by addition of water (cf. EC 4.2.1.129, squalene-hopanol cyclase). Hopene and hopanol are formed at a constant ratio of 5:1.

[Orthologs]
squalene-hopene/tetraprenyl-beta-curcumene cyclase (shc, K06045)

[History]
EC 5.4.99.17 created 2002, modified 2011

[References]
Hoshino T and Sato T. Squalene-hopene cyclase: catalytic mechanism and substrate recognition. 10.1039/b108995c PMID:12120044
Hoshino T et al. Squalene-hopene cyclase: final deprotonation reaction, conformational analysis for the cyclization of (3R,S)-2,3-oxidosqualene and further evidence for the requirement of an isopropylidene moiety both for initiation of the polycyclization cascade and for the formation of the 5-membered E-ring. Org Biomol Chem 2:1456-70 (2004) PMID:15136801
Sato T et al. Site-directed mutagenesis experiments on the putative deprotonation site of squalene-hopene cyclase from Alicyclobacillus acidocaldarius. Biosci Biotechnol Biochem 68:728-38 (2004) PMID:15056909
Reinert DJ et al. Conversion of squalene to the pentacarbocyclic hopene. Chem Biol 11:121-6 (2004) PMID:15113001
